Organism: Kosmotoga olearia (strain ATCC BAA-1733 / DSM 21960 / TBF 19.5.1)

Sub-pathway: L-seryl-tRNA(Sec) from L-serine and tRNA(Sec)
Step 1 of 1: Serine--tRNA ligase, gene serS (Kole_0854), UniProt C5CGC3, EC 6.1.1.11
  tRNA(Ser) + L-serine + ATP = L-seryl-tRNA(Ser) + AMP + diphosphate + H(+) [RHEA:12292]
  tRNA(Sec) + L-serine + ATP = L-seryl-tRNA(Sec) + AMP + diphosphate + H(+) [RHEA:42580]
  Location: Cytoplasm
  Function: Catalyzes the attachment of serine to tRNA(Ser). Is also able to aminoacylate tRNA(Sec) with serine, to form the misacylated tRNA L-seryl-tRNA(Sec), which will be further converted into selenocysteinyl-tRNA(Sec).
  Evidence for the pathway: by sequence model

Pathway: selenocysteinyl-tRNA(Sec) biosynthesis (aminoacyl-trna biosynthesis) in Kosmotoga olearia (strain ATCC BAA-1733 / DSM 21960 / TBF 19.5.1).
